Automatic matches of the figure's words to Homo sapiens gene names (unchecked): CGAS, ZDHHC18, LYPLAL1, SQSTM1, ZDHHC9, TBK1, ZDHHC7, ZDHHC3, ZDHHC15, ZDHHC1, NOD2, NOD1, IRF3, ZDHHC11, RIPK2

Caption: Effect of palmitoylation on NOD1/2 and cGAS-STING pathway. (1) S-palmitoylation of NOD1/2 is critical for their ability to respond to peptidoglycans and to mount an effective immune response. NOD1 (Cys558/567/952) and NOD2 (Cys395/1033) are palmitoylated by zDHHC5 at bacteria-containing endosomes, which promotes their translocation to endosomal membranes and subsequent signal transduction. NOD2 palmitoylation inhibits the SQSTM1/p62-mediated autophagic degradation of NOD2. (2) cGAS Cys474 palmitoylation reduces the interaction of cGAS with double-stranded DNA by limiting its enzymatic activity, further inhibiting cGAS dimerization, and double-stranded DNA promotes palmitoylation modification of cGAS. The cGAS Cys405/405 undergoes ZDHHC9-mediated palmitoylation, promoting its dimerization and activation, and LYPLAL1 mediates depalmitoylation of cGAS. (3) ZDHHC1 promotes STING dimerization and ZDHHC11 regulates recruitment of IRF3 to STING. (4) Palmitoylation of STING Cys 88/91 on the Golgi apparatus contributes to the activation of STING-dependent downstream signaling for the type I interferon response, which is catalyzed by ZDHHC 3/7/15. ZDHHC, zinc finger DHHC domain-containing protein; LYPLAL1, lysophospholipase-like 1; cGAS, cyclic GMP-AMP synthase; STING, stimulator of interferon genes; dsDNA, double-stranded DNA; mtDNA, mitochondrial DNA; cGAMP, cyclic GMP-AMP; TBK1, TANK-binding kinase 1; IRF3, interferon regulatory factor3; NOD1/2, nucleotide-binding oligomerization domain-containing proteins1/2; SQSTM1/p62, sequestosome 1;RIPK2, receptor-interacting serine/threonine-protein kinase 2; TAK1, transforming growth factor-β-activated protein kinase 1
Paper: Protein palmitoylation: an emerging regulator of inflammatory signaling and diseases. Rong Chen, et al. Front Immunol. 2025;16(NA). PMC12433868, F2
Pathway figure: Effect of palmitoylation on NOD1/2 and cGAS-STING pathway
